A compound

Properties
* Formula: C18H20O3
* Exact mass: 284.1412
* Mol weight: 284.3496

Classification
* Lipids > PK  Polyketides > PK13 Aromatic polyketides > PK1309 Diphenyl ethers, biphenyls, dibenzyls and stilbenes

Name of this compound: alpha,alpha'-Diethyl-3,4,4'-stilbenetriol
KEGG compound C14740
Also called: 3,4,4'-Trihydroxy-alpha,alpha'-diethylstilbene; (E)-4-[1-Ethyl-2-(4-hydroxyphenyl)-1-butenyl]-1,2-benzenediol

Cross-references
* CAS: 71113-07-0
* PubChem: 17395738
* ChEBI: 35055
* LIPIDMAPS: LMPK13090023
* NIKKAJI: J947.648B
